Organism: Homo sapiens
Source: miRTarBase
Content: experimentally tested microRNA to target interactions; genes are those of the organism named

Repressed targets with strong evidence (2):
- DTNA (dystrobrevin alpha): Luciferase reporter assay, Western blotting, qRT-PCR (site GGGUAAGUUUGGUUGGUCAGAGG); PMID 32737801
- NDRG2 (NDRG family member 2): Luciferase reporter assay; PMID 27327120

Weak evidence from HITS-CLIP, PMID 19536157 (6):
PDIA3, PSG4, SYTL4, TMEM151B, ULK2, VMA12

Weak evidence from HITS-CLIP, PMID 23313552 (6):
- CDK1 (cyclin dependent kinase 1)
- IRS2 (insulin receptor substrate 2)
- RREB1 (ras responsive element binding protein 1)
- SKIL (SKI like proto-oncogene)
- ZNF185 (zinc finger protein 185 with LIM domain)
- ZNF544 (zinc finger protein 544)

Weak evidence from HITS-CLIP, PMID 23824327 (23):
- ADPRH (ADP-ribosylarginine hydrolase)
- BAZ2A (bromodomain adjacent to zinc finger domain 2A)
- BCAT1 (branched chain amino acid transaminase 1)
- C1orf87 (chromosome 1 open reading frame 87)
- DEPTOR (DEP domain containing MTOR interacting protein)
- HIP1 (huntingtin interacting protein 1)
- IFI44L (interferon induced protein 44 like)
- ITPKC (inositol-trisphosphate 3-kinase C)
- KLHL9 (kelch like family member 9)
- LILRB2 (leukocyte immunoglobulin like receptor B2)
- NHERF2 (NHERF family PDZ scaffold protein 2)
- P2RX7 (purinergic receptor P2X 7)
- PIGS (phosphatidylinositol glycan anchor biosynthesis class S)
- PRSS23 (serine protease 23)
- RAB8A (RAB8A, member RAS oncogene family)
- SAMD4A (sterile alpha motif domain containing 4A)
- SH3TC2 (SH3 domain and tetratricopeptide repeats 2)
- SLFN5 (schlafen family member 5)
- SPATS2 (spermatogenesis associated serine rich 2)
- TLX1 (T cell leukemia homeobox 1)
- TSPAN6 (tetraspanin 6)
- VAT1 (vesicle amine transport 1)
- ZNF175 (zinc finger protein 175)

Weak evidence from HITS-CLIP, PMID 24906430 (2):
- CD300E (CD300e molecule)
- ERBB2 (erb-b2 receptor tyrosine kinase 2)

Weak evidence from PAR-CLIP, PMID 20371350 (5):
PAGR1, ZNF415, ZNF286A, ZFP1, ZNF708

Weak evidence from PAR-CLIP, PMID 21572407 (4):
- PRKAB2 (protein kinase AMP-activated non-catalytic subunit beta 2)
- ZNF264 (zinc finger protein 264)
- APIP (APAF1 interacting protein)
- MXD1 (MAX dimerization protein 1)

Weak evidence from PAR-CLIP, PMID 22012620 (2):
SOD2, ZNF675

Weak evidence from PAR-CLIP, PMID 22100165 (3):
HLA-DOA, ARL10, SIX1

Weak evidence from PAR-CLIP, PMID 23446348 (7):
- GADL1 (GAD like acidic amino acid decarboxylase 1)
- ZNF616 (zinc finger protein 616)
- ZFP69B (ZFP69 zinc finger protein B)
- DDX3X (DEAD-box helicase 3 X-linked)
- FOXN2 (forkhead box N2)
- ACTN4 (actinin alpha 4)
- A1CF (APOBEC1 complementation factor)

Weak evidence from PAR-CLIP, PMID 23592263 (2):
- ATG13 (autophagy related 13)
- CDK6 (cyclin dependent kinase 6)

Weak evidence from PAR-CLIP, PMID 26701625 (2):
- MAFG (MAF bZIP transcription factor G)
- SPECC1L (sperm antigen with calponin homology and coiled-coil domains 1 like)

Weak evidence from PAR-CLIP, PMID 27292025 (2):
- OCLN (occludin)
- CEP57 (centrosomal protein 57)

microRNA: hsa-miR-301b-5p
